# Deleted entry
EC 4.2.1.23
Class: Lyases > Carbon-oxygen lyases > Hydro-lyases

## Comment
Deleted entry: methylcysteine synthase. The reaction was due to a side-reaction of EC 4.2.1.22 cystathionine beta-synthase

## History
EC 4.2.1.23 created 1961, deleted 1972
